EC 5.3.1.1: triose-phosphate isomerase (BRENDA) (part 2 of 10)
Reaction: D-glyceraldehyde 3-phosphate = glycerone phosphate

Protein in Saccharomyces cerevisiae: studied in [Krietsch 1975a, Nickbarg 1988, Carza-Ramos 1996, Najera 2003, Gonzalez-Mondragon 2004, Vazquez-Perez 2007, Najera 2007, Gonzalez-Mondragon 2007, Rozovsky 2007, Reyes-Lopez 2008, Go 2010, Sullivan 2011, Labastida-Polito 2015]; TPI1 (P00942) [Benitez-Cardoza 2001, Peimbert 2008, Xu 2010, Wierenga 2010, Aqvist 2017, Zhai 2015, Kulkarni 2017, Kulkarni 2018]
Reaction and mechanism in Saccharomyces cerevisiae: D-Glyceraldehyde 3-phosphate = glycerone phosphate (in situ magnetic resonance probes of the enzyme-bound substrates to test the question of whether the equilibrium concentrations are perturbed by the enzyme. In the exergonic conversion of glycerinaldehyde 3-phosphate to dihydroxyacetone phosphate the high discrimination against solvent isotope uptake is consistent with chemistry protected by a water-tight active-site loop, therefore introducing asymmetry into the reversible reaction) [Rozovsky 2007]
Natural substrates and products in Saccharomyces cerevisiae: D-Glyceraldehyde 3-phosphate -> Glycerone phosphate [Xu 2010]; D-glyceraldehyde 3-phosphate <=> dihydroxyacetone 3-phosphate [Sullivan 2011]; dihydroxyacetone 3-phosphate <=> D-glyceraldehyde 3-phosphate [Sullivan 2011]
Substrates and products in Saccharomyces cerevisiae: D-Glyceraldehyde 3-phosphate -> Glycerone phosphate (r) [Krietsch 1975a]; D-Glyceraldehyde 3-phosphate -> Glycerone phosphate [Nickbarg 1988, Carza-Ramos 1996]; D-glyceraldehyde 3-phosphate <=> dihydroxyacetone phosphate [Gonzalez-Mondragon 2004, Go 2010, Wierenga 2010]; D-glyceraldehyde 3-phosphate -> dihydroxyacetone phosphate [Peimbert 2008, Reyes-Lopez 2008]; D-Glyceraldehyde 3-phosphate -> Glycerone phosphate (substrate binding perturbs residues Asn10, His95, Ser100, Glu129-Glu133, Val167-Ala186, Asn213, and Leu230-Leu126 that either are near the ligand or have direct contact with the ligand) [Xu 2010]; D-glyceraldehyde 3-phosphate -> dihydroxyacetone 3-phosphate [Zhai 2015]; dihydroxyacetone 3-phosphate -> D-glyceraldehyde 3-phosphate [Zhai 2015]; the substrate is locked in a protein cage with the phosphodianion occluded from interaction with solvent water, and ion-paired to the surface alkyl ammonium side chain of residue K12. The neutral imidazole side chain of H95 interacts with the carbonyl oxygen of dihydroxyacetone phosphate and glyceraldehyde 3-phosphate [Kulkarni 2017]; the effect of bound phosphite dianion on the activation barrier is small, in comparison to the much larger intrinsic phosphodianion and phosphite dianion binding energy utilized to stabilize the transition states for TIM-catalyzed deprotonation of glyceraldehyde-3-phosphate and glyceraldehyde-phosphite dianion complex, respectively [Kulkarni 2018]
Inhibitors (-) in Saccharomyces cerevisiae: 1-Chloro-3-hydroxyacetone [Krietsch 1975a]; 2,4-dinitrofluorobenzene (no inhibition) [Krietsch 1975a]; 5,5'-dithiobis(2-nitrobenzoate) (no inhibition) [Krietsch 1975a]; Acetylphosphate (competitive) [Krietsch 1975a]; AsO2- (competitive) [Krietsch 1975a]; D-alpha-glycerophosphate (competitive) [Krietsch 1975a]; iodoacetate (no inhibition) [Krietsch 1975a]; PCMB (no inhibition) [Krietsch 1975a]; phosphate (competitive) [Krietsch 1975a]; phosphoenolpyruvate (competitive) [Krietsch 1975a]; Phosphoglycolate (competitive) [Krietsch 1975a]; Phosphoglycolate [Nickbarg 1988]; Phosphoglycolohydroxamate [Nickbarg 1988]; methyl methanethiosulfonate (no inhibition) [Carza-Ramos 1996]; S-Phenyl-p-toluenethiosulfonate (no inhibition) [Carza-Ramos 1996]; 2-Phosphoglycolate (strong, competitive. Inhibition results in a large decrease in the unfolding rate constant of the protein. 2-phosphoglycolate shows similar binding affinities in the transition states for the rate-limiting steps of the forward and backward reactions, implicating that both transition states resemble each other in the active site architecture) [Gonzalez-Mondragon 2007]; 2-Phosphoglycolate (competitive inhibition) [Go 2010]; bromohydroxyacetone phosphate (suicide inhibitor) [Wierenga 2010]; DL-glycidol phosphate (suicide inhibitor) [Wierenga 2010]; arsenate [Zhai 2015]
Ki in Saccharomyces cerevisiae: 0.019 mM for 2-Phosphoglycolate (wild type enzyme, in 30 mM TEA at pH 7.5, at 25°C) [Go 2010]; 1.1 mM for 2-Phosphoglycolate (mutant enzyme K12G, in 30 mM TEA at pH 7.5, at 25°C) [Go 2010]; 2-5 mM for arsenate (above 25 mM, mutant S211A, pH 7.5, 25°C) [Zhai 2015]; 2-5 mM for arsenate (above 25 mM, mutant Y208A, pH 7.5, 25°C) [Zhai 2015]; 2-5 mM for arsenate (above 25 mM, mutant Y208F, pH 7.5, 25°C) [Zhai 2015]; 2-5 mM for arsenate (above 25 mM, mutant Y208S, pH 7.5, 25°C) [Zhai 2015]; 2-5 mM for arsenate (above 25 mM, mutant Y208T, pH 7.5, 25°C) [Zhai 2015]; 6.5 mM for arsenate (wild-type, pH 7.5, 25°C) [Zhai 2015]; 14 mM for arsenate (mutant S211G, pH 7.5, 25°C) [Zhai 2015]; 18 mM for arsenate (mutant Y208T/S211G, pH 7.5, 25°C) [Zhai 2015]
KM in Saccharomyces cerevisiae: 1.23 mM for glycerone phosphate [Krietsch 1975a]; 1.27 mM for D-glyceraldehyde 3-phosphate [Krietsch 1975a]; 0.3 mM for D-glyceraldehyde 3-phosphate (25°C, pH 7.4, mutant enzyme C126S) [Gonzalez-Mondragon 2004]; 0.6 mM for dihydroxyacetone phosphate (25°C, pH 7.4, mutant enzyme C126S) [Gonzalez-Mondragon 2004]; 0.8 mM for D-glyceraldehyde 3-phosphate (25°C, pH 7.4, mutant enzyme C126A) [Gonzalez-Mondragon 2004]; 1.1 mM for D-glyceraldehyde 3-phosphate (25°C, pH 7., wild-type enzyme) [Gonzalez-Mondragon 2004]; 2.1 mM for dihydroxyacetone phosphate (25°C, pH 7.4, wild-type enzyme) [Gonzalez-Mondragon 2004]; 1.09 mM for D-glyceraldehyde 3-phosphate (mutant K17A/Y46A/D48F/Q82A/D85S , pH 7.4, 25°C) [Peimbert 2008]; 1.2 mM for D-glyceraldehyde 3-phosphate (mutant K17L/Y46F/D48F/Q82F/D85L, pH 7.4, 25°C) [Peimbert 2008]; 1.26 mM for D-glyceraldehyde 3-phosphate (mutant K17L/Y46F/D48Y/Q82A/D85A, pH 7.4, 25°C) [Peimbert 2008]; 1.4 mM for D-glyceraldehyde 3-phosphate (wild-type, pH 7.4, 25°C) [Peimbert 2008]; 2.44 mM for D-glyceraldehyde 3-phosphate (mutant K17P/Y46A/D48L/Q82T/D85A, pH 7.4, 25°C) [Peimbert 2008]; 0.91 mM for D-glyceraldehyde 3-phosphate (mutant D225Q, pH 7.4, 25°C) [Reyes-Lopez 2008]; 1.13 mM for D-glyceraldehyde 3-phosphate (wild-type, pH 7.4, 25°C) [Reyes-Lopez 2008]; 1.1 mM for D-glyceraldehyde 3-phosphate (wild type enzyme, in 30 mM TEA at pH 7.5, at 25°C) [Go 2010]; 50 mM for D-glyceraldehyde 3-phosphate (mutant enzyme K12G, in 30 mM TEA at pH 7.5, at 25°C) [Go 2010]; 1.5 mM for D-glyceraldehyde 3-phosphate (at pH 7.5 and 37°C) [Sullivan 2011]; 2.3 mM for dihydroxyacetone 3-phosphate (at pH 7.5 and 37°C) [Sullivan 2011]; 0.7 mM for D-glyceraldehyde 3-phosphate (mutant Y208T/S211G, pH 7.5, 25°C) [Zhai 2015]; 1 mM for D-glyceraldehyde 3-phosphate (wild-type, pH 7.5, 25°C) [Zhai 2015]; 1.7 mM for dihydroxyacetone 3-phosphate (wild-type, pH 7.5, 25°C) [Zhai 2015]; 1.8 mM for D-glyceraldehyde 3-phosphate (mutant S211G, pH 7.5, 25°C) [Zhai 2015]; 2.4 mM for D-glyceraldehyde 3-phosphate (mutant Y208F, pH 7.5, 25°C) [Zhai 2015]; 2.9 mM for D-glyceraldehyde 3-phosphate (mutant Y208A, pH 7.5, 25°C) [Zhai 2015]; 3.2 mM for dihydroxyacetone 3-phosphate (mutant S211G, pH 7.5, 25°C) [Zhai 2015]; 3.4 mM for D-glyceraldehyde 3-phosphate (mutant Y208T, pH 7.5, 25°C) [Zhai 2015]; 3.9 mM for D-glyceraldehyde 3-phosphate (mutant Y208S, pH 7.5, 25°C) [Zhai 2015]; 4 mM for dihydroxyacetone 3-phosphate (mutant Y208T/S211G, pH 7.5, 25°C) [Zhai 2015]
KM in Saccharomyces cerevisiae: 11 mM for dihydroxyacetone 3-phosphate (mutant Y208T, pH 7.5, 25°C) [Zhai 2015]; 12 mM for D-glyceraldehyde 3-phosphate (mutant S211A, pH 7.5, 25°C) [Zhai 2015]; 17 mM for dihydroxyacetone 3-phosphate (mutant Y208A, pH 7.5, 25°C) [Zhai 2015]; 17 mM for dihydroxyacetone 3-phosphate (mutant Y208F, pH 7.5, 25°C) [Zhai 2015]; 25 mM for dihydroxyacetone 3-phosphate (mutant Y208S, pH 7.5, 25°C) [Zhai 2015]
kcat in Saccharomyces cerevisiae: 16700 s-1 for D-glyceraldehyde 3-phosphate [Krietsch 1975a]; 60 s-1 for dihydroxyacetone phosphate (25°C, pH 7.4, mutant enzyme C126S) [Gonzalez-Mondragon 2004]; 500 s-1 for dihydroxyacetone phosphate (25°C, pH 7.4, wild-type enzyme) [Gonzalez-Mondragon 2004]; 1100 s-1 for D-glyceraldehyde 3-phosphate (25°C, pH 7.4, mutant enzyme C126S) [Gonzalez-Mondragon 2004]; 3100 s-1 for D-glyceraldehyde 3-phosphate (25°C, pH 7.4, mutant enzyme C126A) [Gonzalez-Mondragon 2004]; 4700 s-1 for D-glyceraldehyde 3-phosphate (25°C, pH 7., wild-type enzyme) [Gonzalez-Mondragon 2004]; 0.69 s-1 for D-glyceraldehyde 3-phosphate (mutant K17L/Y46F/D48F/Q82F/D85L, pH 7.4, 25°C) [Peimbert 2008]; 1.04 s-1 for D-glyceraldehyde 3-phosphate (mutant K17L/Y46F/D48Y/Q82A/D85A, pH 7.4, 25°C) [Peimbert 2008]; 4160 s-1 for D-glyceraldehyde 3-phosphate (mutant K17P/Y46A/D48L/Q82T/D85A, pH 7.4, 25°C) [Peimbert 2008]; 6400 s-1 for D-glyceraldehyde 3-phosphate (wild-type, pH 7.4, 25°C) [Peimbert 2008]; 7020 s-1 for D-glyceraldehyde 3-phosphate (mutant K17A/Y46A/D48F/Q82A/D85S , pH 7.4, 25°C) [Peimbert 2008]; 4600 s-1 for D-glyceraldehyde 3-phosphate (mutant D225Q, pH 7.4, 25°C) [Reyes-Lopez 2008]; 6900 s-1 for D-glyceraldehyde 3-phosphate (wild-type, pH 7.4, 25°C) [Reyes-Lopez 2008]; 0.6 s-1 for D-glyceraldehyde 3-phosphate (mutant enzyme K12G, in 30 mM TEA at pH 7.5, at 25°C) [Go 2010]; 7300 s-1 for D-glyceraldehyde 3-phosphate (wild type enzyme, in 30 mM TEA at pH 7.5, at 25°C) [Go 2010]; 327 s-1 for dihydroxyacetone 3-phosphate (at pH 7.5 and 37°C) [Sullivan 2011]; 8700 s-1 for D-glyceraldehyde 3-phosphate (at pH 7.5 and 37°C) [Sullivan 2011]; 4.5 s-1 for dihydroxyacetone 3-phosphate (mutant Y208F, pH 7.5, 25°C) [Zhai 2015]; 13 s-1 for D-glyceraldehyde 3-phosphate (mutant Y208F, pH 7.5, 25°C) [Zhai 2015]; 135 s-1 for dihydroxyacetone 3-phosphate (mutant Y208T/S211G, pH 7.5, 25°C) [Zhai 2015]; 210 s-1 for dihydroxyacetone 3-phosphate (mutant Y208A, pH 7.5, 25°C) [Zhai 2015]; 250 s-1 for dihydroxyacetone 3-phosphate (mutant Y208S, pH 7.5, 25°C) [Zhai 2015]; 520 s-1 for D-glyceraldehyde 3-phosphate (mutant Y208T/S211G, pH 7.5, 25°C) [Zhai 2015]; 580 s-1 for dihydroxyacetone 3-phosphate (mutant Y208T, pH 7.5, 25°C) [Zhai 2015]; 740 s-1 for D-glyceraldehyde 3-phosphate (mutant Y208A, pH 7.5, 25°C) [Zhai 2015]; 810 s-1 for dihydroxyacetone 3-phosphate (mutant S211G, pH 7.5, 25°C) [Zhai 2015]; 860 s-1 for dihydroxyacetone 3-phosphate (wild-type, pH 7.5, 25°C) [Zhai 2015]
kcat in Saccharomyces cerevisiae: 940 s-1 for D-glyceraldehyde 3-phosphate (mutant Y208S, pH 7.5, 25°C) [Zhai 2015]; 2800 s-1 for D-glyceraldehyde 3-phosphate (mutant S211A, pH 7.5, 25°C) [Zhai 2015]; 3700 s-1 for D-glyceraldehyde 3-phosphate (mutant Y208T, pH 7.5, 25°C) [Zhai 2015]; 7500 s-1 for D-glyceraldehyde 3-phosphate (mutant S211G, pH 7.5, 25°C) [Zhai 2015]; 8900 s-1 for D-glyceraldehyde 3-phosphate (wild-type, pH 7.5, 25°C) [Zhai 2015]
kcat/KM in Saccharomyces cerevisiae: 0.012 mM-1 s-1 for D-glyceraldehyde 3-phosphate (mutant enzyme K12G, in 30 mM TEA at pH 7.5, at 25°C) [Go 2010]; 6600 mM-1 s-1 for D-glyceraldehyde 3-phosphate (wild type enzyme, in 30 mM TEA at pH 7.5, at 25°C) [Go 2010]; 750 mM-1 s-1 for dihydroxyacetone 3-phosphate (at pH 7.5 and 37°C) [Sullivan 2011]; 5800 mM-1 s-1 for D-glyceraldehyde 3-phosphate (at pH 7.5 and 37°C) [Sullivan 2011]; 0.26 mM-1 s-1 for dihydroxyacetone 3-phosphate (mutant Y208F, pH 7.5, 25°C) [Zhai 2015]; 5.4 mM-1 s-1 for D-glyceraldehyde 3-phosphate (mutant Y208F, pH 7.5, 25°C) [Zhai 2015]; 10 mM-1 s-1 for dihydroxyacetone 3-phosphate (mutant S211A, pH 7.5, 25°C) [Zhai 2015]; 10 mM-1 s-1 for dihydroxyacetone 3-phosphate (mutant Y208S, pH 7.5, 25°C) [Zhai 2015]; 12 mM-1 s-1 for dihydroxyacetone 3-phosphate (mutant Y208A, pH 7.5, 25°C) [Zhai 2015]; 34 mM-1 s-1 for dihydroxyacetone 3-phosphate (mutant Y208T/S211G, pH 7.5, 25°C) [Zhai 2015]; 53 mM-1 s-1 for dihydroxyacetone 3-phosphate (mutant Y208T, pH 7.5, 25°C) [Zhai 2015]; 230 mM-1 s-1 for D-glyceraldehyde 3-phosphate (mutant S211A, pH 7.5, 25°C) [Zhai 2015]; 240 mM-1 s-1 for D-glyceraldehyde 3-phosphate (mutant Y208S, pH 7.5, 25°C) [Zhai 2015]; 250 mM-1 s-1 for dihydroxyacetone 3-phosphate (mutant S211G, pH 7.5, 25°C) [Zhai 2015]; 260 mM-1 s-1 for D-glyceraldehyde 3-phosphate (mutant Y208A, pH 7.5, 25°C) [Zhai 2015]; 510 mM-1 s-1 for dihydroxyacetone 3-phosphate (wild-type, pH 7.5, 25°C) [Zhai 2015]; 730 mM-1 s-1 for D-glyceraldehyde 3-phosphate (mutant Y208T/S211G, pH 7.5, 25°C) [Zhai 2015]; 1100 mM-1 s-1 for D-glyceraldehyde 3-phosphate (mutant Y208T, pH 7.5, 25°C) [Zhai 2015]; 4200 mM-1 s-1 for D-glyceraldehyde 3-phosphate (mutant S211G, pH 7.5, 25°C) [Zhai 2015]; 8900 mM-1 s-1 for D-glyceraldehyde 3-phosphate (wild-type, pH 7.5, 25°C) [Zhai 2015]
Specific activity in Saccharomyces cerevisiae: 10000 µmol/min/mg [Krietsch 1975a]; 19250 µmol/min/mg [Nickbarg 1988]
Function in Saccharomyces cerevisiae: physiological function (comparison of Saccharomyces cerevisiae and Moritella marina enzymes to evaluate the temperature dependence of the activation free energy for differently adapted triosephosphate isomerases. Moritella marina TpiA displays a shift in enthalpy-entropy balance characteristic for cold-adapted proteins, due to a few surface-exposed protein loops that show differential mobilities in the two enzymes) [Aqvist 2017]
Localisation in Saccharomyces cerevisiae: cytosol [Wierenga 2010]
Variants in Saccharomyces cerevisiae: C126A (turnover number for D-glyceraldehyde 3-phosphate is 1.5fold lower than the wild-type value, KM-value for D-glyceraldehyde 3-phosphate is 1.4fold lower than the wild-type value, turnover number for dihydroxyacetone phosphate is 4.3fold lower than the wild-type value, KM-value for dihydroxyacetone phosphate is 3.7fold lower than the wild-type value) [Gonzalez-Mondragon 2004]; C126S (mutant enzyme shows greater susceptibility to thermal denaturation than wild-type enzyme, turnover number for dihydroxyacetone phosphate is 8.3fold lower than the wild-type value, KM-value for dihydroxyacetone phosphate is 3.5fold lower than the wild-type value) [Gonzalez-Mondragon 2004]; K17A/Y46A/D48F/Q82A/D85S (mutation of residues in the dimer interface of enzyme) [Peimbert 2008]; K17L/Y46F/D48F/Q82F/D85L (mutation of residues in the dimer interface of enzyme. Decrease in catalytic efficiency by 4 orders of magnitude) [Peimbert 2008]; K17L/Y46F/D48Y/Q82A/D85A (mutation of residues in the dimer interface of enzyme. Decrease in catalytic efficiency by 4 orders of magnitude) [Peimbert 2008]; K17P/Y46A/D48L/Q82T/D85A (mutation of residues in the dimer interface of enzyme) [Peimbert 2008]; mutation of five residues in the dimer interface of enzyme. Obtained proteins are soluble, dimeric, and compact. Proteins obtained from direct evolution experiments show wild-type-like catalytic activity, while their stability is decreased. In silico-designed proteins are very stable dimers that bind substrate with a wild-type-like Km value, albeit they exhibit a very low kcat [Peimbert 2008]; D225Q (mutation causes minor drops in Km and kcat value without changes catalytic efficiency. Temperature-induced unfolding-refolding of both wild-type and mutant D225Q samples display hysteresis cycles, indicative of processes far from equilibrium. The rate constant for unfolding is about three-fold larger in the mutant than in wild-type. Upon mutation, the rate-limiting step changes from a second-order at submicromolar concentrations to a first-order reaction. Renaturation occurs through a uni-bimolecular mechanism in which refolding of the monomer most likely begins at the C-terminal half of its polypeptide chain) [Reyes-Lopez 2008]; K12G (the mutation results in a ca. 50fold increase in Km for the substrate glyceraldehyde 3-phosphate (GAP) and a 60fold increase in Ki for competitive inhibition by 2-phosphoglycolate, a 12000fold decrease in kcat for isomerization of GAP, and a 6000000fold decrease in kcat/Km for GAP) [Go 2010]
Variants in Saccharomyces cerevisiae: S211A (mutation eliminates intraloop hydrogen bonds to the side-chain hydroxyl, 60fold decrease in kcat/Km) [Zhai 2015]; S211G (mutation eliminates intraloop hydrogen bonds to the side-chain hydroxyl, leading to small changes in the kinetic parameters) [Zhai 2015]; Y208A (main effect of mutations is to cause a reduction in the total intrinsic dianion binding energy) [Zhai 2015]; Y208F (mutation eliminates the intraloop hydrogen bond between the hydroxyl group of Y208 and the amide nitrogen of A176. Enzyme activity is reduced by ca. 50fold compared to the Y208A and Y208S mutants) [Zhai 2015]; Y208S (main effect of mutations is to cause a reduction in the total intrinsic dianion binding energy) [Zhai 2015]; Y208T (main effect of mutations is to cause a reduction in the total intrinsic dianion binding energy) [Zhai 2015]; Y208T/S211G (tenfold decrease in kcat/Km) [Zhai 2015]; I170A (effect of the mutation on the relative electrostatic contribution of the residue is negligible. Mutation results in increases in the activation barriers for deprotonation of substrate) [Kulkarni 2017]; I170A/L230A (effect of the mutation on the relative electrostatic contribution of the residue is negligible. Mutation results in increases in the activation barriers for deprotonation of substrate) [Kulkarni 2017]; L230A (effect of the mutation on the relative electrostatic contribution of the residue is negligible. Mutation results in increases in the activation barriers for deprotonation of substrate) [Kulkarni 2017]
Subunits in Saccharomyces cerevisiae: dimer [Krietsch 1975a]; dimer (the low stability of the monomers is neither the only, nor the main, cause for the dimeric nature of the enzyme) [Najera 2003]; determination of conformational dynamics of the enzyme, in solid state and in solution, with or without bound ligand, by NMR analysis, detailed overview [Xu 2010]; dimer (X-ray crystallography, only the TIM dimer is fully active) [Wierenga 2010]; homodimer [Sullivan 2011]
Molecular weight in Saccharomyces cerevisiae: 53000 Da (equilibrium ultracentrifugation) [Krietsch 1975a]; 56000 Da (gel filtration) [Krietsch 1975a]
pH optimum in Saccharomyces cerevisiae: 7-8.5 [Krietsch 1975a]; 7.5 [Go 2010]; 8 (optimum is near pH 8.0) [Wierenga 2010]
pH range in Saccharomyces cerevisiae: 6-8 [Go 2010]
Thermal stability in Saccharomyces cerevisiae: denaturation of the enzyme likely consists of an initial first-order reaction that forms thermally unfolded enzyme, followed by irreversibility-inducing reactions which are probably linked to aggregation of the unfolded protein [Benitez-Cardoza 2001]; 63 °C (if denaturation is carried out at temperatures above 64.0°C, a partially folded species is formed in a time short enough to avoid the occurence of deleterious aggregation reactions) [Benitez-Cardoza 2001]; slow temperature-induced unfolding of yeast TIM shows three kinetic phases. A complex mechanism involving off-pathway intermediates or parallel pathways may be operating. beta-Strand-type residual structure appears below pH 8.0, and is likely to be associated with increased irreversible aggregation of the unfolded protein, which accelerates the refolding process [Labastida-Polito 2015]
Stability in Saccharomyces cerevisiae: stable to photooxidation with rose bengal [Krietsch 1975a]
Storage in Saccharomyces cerevisiae: 0-4°C, pH 6.5, 2.5 mM ammonium sulfate, stable for at least 2 years [Krietsch 1975a]
Organic solvents in Saccharomyces cerevisiae: guanidine-HCl (6 M, incubation times longer thah 10 min lead to complete unfolding. Reversible denaturation and renaturation of the homodimeric enzyme) [Najera 2003]; urea (8 M, incubation times longer than 5 h lead to complete unfolding. Reversible denaturation and renaturation of the homodimeric enzyme) [Najera 2003]
Crystal structure in Saccharomyces cerevisiae: purified recombinant enzyme, 200 mg/ml protein with ligand in a ratio of 5:1 in 50 mM Tris-HCl, 50 mM NaCl, and 1 mM EDTA, pH 6.8, 4°C, is mixed with 40% w/v PEG 4000 as precipitant, X-ray diffraction structure determination and analysis [Xu 2010]
Cloning in Saccharomyces cerevisiae: expressen in Escherichia coli [Nickbarg 1988]; expression of wild-type enzyme and mutant enzymes C126S and C126A in Escherichia coli [Gonzalez-Mondragon 2004]; expression of TIM in Escherichia coli [Xu 2010]; mutant enzyme K12G is expressed in Escherichia coli strain DF502 [Go 2010]
Purification in Saccharomyces cerevisiae: recombinant TIM from Escherichia coli [Xu 2010]; DEAE-Sepharose column chromatography [Go 2010]
Renaturation in Saccharomyces cerevisiae: reversible denaturation and renaturation of the homodimeric enzyme induced by urea and guanidine-HClm renaturation is fully reversible. Unfolding experiments do not reach an equilibrium, owing to a very slow dissociation and/or unfolding process. By contrast, equilibrium is reached in the refolding direction [Najera 2003]; the refolding reaction of the thermally denatured enzyme obeys second-order kinetics and leads to the formation of dimer nativelike enzyme, dimerization is coupled to the regain of a large amount of secondary structure [Benitez-Cardoza 2001]; study on unfolding and refolding of enzyme in guanidinium hydrochloride and comparison with enzyme from Entamoeba histolytica. Monomer unfolding is reversible for both enzymes, the dissociation step is reversible in yeast and irreversible in Entamoeba histolytica. Monomer unfolding induced by high pressure in presence of guanidinium hydrochloride is reversible. In the absence of denaturants, pressure would induce monomer unfolding prior to dimer dissociation [Vazquez-Perez 2007]; study on the effect of viscosity in the unfolding and refolding of enzyme. Two transitions indicate a three-state model with a monomeric intermediate. The bimolecular association producing the native dimer is limited by diffusional events of the polypeptide chains through the solvent [Najera 2007]; inhibitor 2-phosphoglycolate brings about a large decrease in the unfolding rate constant of the protein. Thermodynamics of binding reveal a dimeric transition state [Gonzalez-Mondragon 2007]; temperature-induced unfolding-refolding of both wild-type and mutant D225Q samples display hysteresis cycles, indicative of processes far from equilibrium. The rate constant for unfolding is about three-fold larger in the mutant than in wild-type. Upon mutation, the rate-limiting step changes from a second-order at submicromolar concentrations to a first-order reaction. Renaturation occurs through a uni-bimolecular mechanism in which refolding of the monomer most likely begins at the C-terminal half of its polypeptide chain [Reyes-Lopez 2008]; thermally unfolded protein refolds faster at pH 6.7 than at pH 8.0 and TIM refolds faster from the denatured state with residual structure [Labastida-Polito 2015]
Names used in Saccharomyces cerevisiae: TIM [Xu 2010, Go 2010, Wierenga 2010, Sullivan 2011]; Triosephosphate isomerase [Xu 2010, Go 2010, Wierenga 2010, Sullivan 2011]; TPI1 [Aqvist 2017, Kulkarni 2017]

References:
[Krietsch 1975a] Krietsch, W.K.G. Triosephosphate isomerase from yeast (1975), Methods Enzymol., 41B, 434-438.
[Nickbarg 1988] Nickbarg, E.B.; Knowles, J.R. Triosephosphate isomerase: energetics of the reaction catalyzed by the yeast enzyme expressed in Escherichia coli (1988), Biochemistry, 27, 5939-5947.
[Carza-Ramos 1996] Carza-Ramos, G.; Perez-Montfort, R.; Rojo-Dominguez, A.; de Gomez-Puyou, M.T.; Gomez-Puyou, A. Species-specific inhibition of homologous enzymes by modification of nonconserved amino acids residues. The cysteine residues of triosephosphate isomerase (1996), Eur. J. Biochem., 241, 114-120.
[Najera 2003] Najera, H.; Costas, M.; Fernandez-Velasco, D.A. Thermodynamic characterization of yeast triosephosphate isomerase refolding: insights into the interplay between function and stability as reasons for the oligomeric nature of the enzyme (2003), Biochem. J., 370, 785-792.
[Benitez-Cardoza 2001] Benitez-Cardoza, C.G.; Rojo-Dominguez, A.; Hernandez-Arana, A. Temperature-induced denaturation and renaturation of triosephosphate isomerase from Saccharomyces cerevisiae: evidence of dimerization coupled to refolding of the thermally unfolded protein (2001), Biochemistry, 40, 9049-9058.
[Gonzalez-Mondragon 2004] Gonzalez-Mondragon, E.; Zubillaga, R.A.; Saavedra, E.; Chanez-Cardenas, M.E.; Perez-Montfort, R.; Hernandez-Arana, A. Conserved cysteine 126 in triosephosphate isomerase is required not for enzymatic activity but for proper folding and stability (2004), Biochemistry, 43, 3255-3263.
[Vazquez-Perez 2007] Vazquez-Perez, A.R.; Fernandez-Velasco, D.A. Pressure and denaturants in the unfolding of triosephosphate isomerase: the monomeric intermediates of the enzymes from Saccharomyces cerevisiae and Entamoeba histolytica (2007), Biochemistry, 46, 8624-8633.
[Najera 2007] Najera, H.; Dagdug, L.; Fernandez-Velasco, D.A. Thermodynamic and kinetic characterization of the association of triosephosphate isomerase: The role of diffusion (2007), Biochim. Biophys. Acta, 1774, 985-994.
[Gonzalez-Mondragon 2007] Gonzalez-Mondragon, E.; Zubillaga, R.A.; Hernandez-Arana, A. Effect of a specific inhibitor on the unfolding and refolding kinetics of dimeric triosephosphate isomerase: establishing the dimeric and similarly structured nature of the main transition states on the forward and backward reactions (2007), Biophys. Chem., 125, 172-178.
[Rozovsky 2007] Rozovsky, S.; McDermott, A.E. Substrate product equilibrium on a reversible enzyme, triosephosphate isomerase (2007), Proc. Natl. Acad. Sci. USA, 104, 2080-2085.
[Peimbert 2008] Peimbert, M.; Dominguez-Ramirez, L.; Fernandez-Velasco, D.A. Hydrophobic repacking of the dimer interface of triosephosphate isomerase by in silico design and directed evolution (2008), Biochemistry, 47, 5556-5564.
[Reyes-Lopez 2008] Reyes-Lopez, C.A.; Gonzalez-Mondragon, E.; Benitez-Cardoza, C.G.; Chanez-Cardenas, M.E.; Cabrera, N.; Perez-Montfort, R.; Hernandez-Arana, A. The conserved salt bridge linking two C-terminal beta /alpha units in homodimeric triosephosphate isomerase determines the folding rate of the monomer (2008), Proteins Struct. Funct. Bioinform., 72, 972-979.
[Xu 2010] Xu, Y.; Lorieau, J.; McDermott, A.E. Triosephosphate isomerase: 15N and 13C chemical shift assignments and conformational change upon ligand binding by magic-angle spinning solid-state NMR spectroscopy (2010), J. Mol. Biol., 397, 233-248.
[Go 2010] Go, M.K.; Koudelka, A.; Amyes, T.L.; Richard, J.P. The role of Lys-12 in catalysis by triosephosphate isomerase: a two-part substrate approach (2010), Biochemistry, 49, 5377-5389.
[Wierenga 2010] Wierenga, R.K.; Kapetaniou, E.G.; Venkatesan, R. Triosephosphate isomerase: a highly evolved biocatalyst (2010), Cell. Mol. Life Sci., 67, 3961-3982.
[Sullivan 2011] Sullivan, B.J.; Durani, V.; Magliery, T.J. Triosephosphate isomerase by consensus design: dramatic differences in physical properties and activity of related variants (2011), J. Mol. Biol., 413, 195-208.
[Aqvist 2017] Aqvist, J. Cold adaptation of triosephosphate isomerase (2017), Biochemistry, 56, 4169-4176 .
[Labastida-Polito 2015] Labastida-Polito, A.; Garza-Ramos, G.; Camarillo-Cadena, M.; Zubillaga, R.; Hernández-Arana, A. Complex kinetics and residual structure in the thermal unfolding of yeast triosephosphate isomerase (2015), BMC Biochem., 16, 20 .
[Zhai 2015] Zhai, X.; Amyes, T.L.; Richard, J.P. Role of loop-clamping side chains in catalysis by triosephosphate isomerase (2015), J. Am. Chem. Soc., 137, 15185-15197 .
[Kulkarni 2017] Kulkarni, Y.S.; Liao, Q.; Petrovi?, D.; Krueger, D.M.; Strodel, B.; Amyes, T.L.; Richard, J.P.; Kamerlin, S.C.L. Enzyme architecture Modeling the operation of a hydrophobic clamp in catalysis by triosephosphate isomerase (2017), J. Am. Chem. Soc., 139, 10514-10525 .
[Kulkarni 2018] Kulkarni, Y.S.; Liao, Q.; Bylehn, F.; Amyes, T.L.; Richard, J.P.; Kamerlin, S.C.L. Role of ligand-driven conformational changes in enzyme catalysis Modeling the reactivity of the catalytic cage of triosephosphate isomerase (2018), J. Am. Chem. Soc., 140, 3854-3857 .